iUTI89_1310: Histidine metabolism
Organism: Escherichia coli UTI89
1 reaction.

- H2O + Urocanate -> 4-Imidazolone-5-propanoate in the cytosol. Urocanase (EC 4.2.1.49), no gene assigned. Closed in the default model.